sulfoacetaldehyde degradation II

Organisms with evidence: Neptuniibacter caesariensis
Source: MetaCyc

Identifier: PWY-5982
Pathway class: Sulfoacetaldehyde Degradation
Expected taxonomic range: Bacteria
Key reactions: sulfoacetaldehyde dehydrogenase

Steps:
1. sulfoacetaldehyde + H2O + NAD+ => sulfoacetate + NADH + 2 H+ (EC 1.2.1.73; RXN-9592)
   enzyme: sulfoacetaldehyde dehydrogenase [Neptuniibacter caesariensis], encoded by safD (MED92_03203)

Genes (1): safD
